Pathway: N-acetylneuraminate degradation
Organism: Escherichia coli (strain SMS-3-5 / SECEC)

Class: Amino-sugar metabolism

Sub-pathway: D-fructose 6-phosphate from N-acetylneuraminate
Step 1 of 5: N-acetylneuraminate lyase, gene nanA (EcSMS35_3520), UniProt B1LGJ0, EC 4.1.3.3
  aceneuramate = aldehydo-N-acetyl-D-mannosamine + pyruvate [RHEA:23296]
  Location: Cytoplasm
  Function: Catalyzes the reversible aldol cleavage of N-acetylneuraminic acid (sialic acid; Neu5Ac) to form pyruvate and N-acetylmannosamine (ManNAc) via a Schiff base intermediate.
  Evidence for the pathway: by sequence model
Step 2 of 5: N-acetylmannosamine kinase, gene nanK (EcSMS35_3517), UniProt B1LGI7, EC 2.7.1.60
  an N-acyl-D-mannosamine + ATP = an N-acyl-D-mannosamine 6-phosphate + ADP + H(+) [RHEA:23832]
  Evidence for the pathway: by sequence model
Step 3 of 5: N-acetylmannosamine-6-phosphate 2-epimerase, gene nanE (EcSMS35_3518), UniProt B1LGI8, EC 5.1.3.9
  an N-acyl-D-mannosamine 6-phosphate => an N-acyl-D-glucosamine 6-phosphate [RHEA:23932]
  aldehydo-N-acetyl-D-mannosamine 6-phosphate => N-acetyl-D-glucosamine 6-phosphate [RHEA:25257]
  Function: Epimerase involved in the degradation of sialic acid. Converts N-acetylmannosamine-6-phosphate (ManNAc-6-P) to N-acetylglucosamine-6-phosphate (GlcNAc-6-P).
  Evidence for the pathway: by sequence model
Step 5 of 5: Glucosamine-6-phosphate deaminase, gene nagB (EcSMS35_0698), UniProt B1LLC0, EC 3.5.99.6
  alpha-D-glucosamine 6-phosphate + H2O = beta-D-fructose 6-phosphate + NH4(+) [RHEA:12172]
  Regulation: Allosterically activated by N-acetylglucosamine 6-phosphate (GlcNAc6P).
  Evidence for the pathway: by sequence model
